MNXR169862: thiosulfate:3-phospho-L-serine thiosulfotransferase

Reaction: O-phospho-L-serine + thiosulfate = S-sulfo-L-cysteine + phosphate
Mass and charge balanced.
EC numbers: 2.8.5.1 (S-sulfo-L-cysteine synthase (3-phospho-L-serine-dependent))

The same reaction in each source database:
- KEGG R12092 (thiosulfate:3-phospho-L-serine thiosulfotransferase): O-Phospho-L-serine + Thiosulfate <=> S-Sulfo-L-cysteine + Orthophosphate
- MetaCyc RXN-18665: O-phospho-L-serine + thiosulfate => S-sulfo-L-cysteine + phosphate
- Rhea 52420: O-phospho-L-serine + thiosulfate = S-sulfo-L-cysteine + phosphate
- ModelSEED rxn45672: H2S2O3 + phosphoserine = Phosphate + L-Selenocysteine
